Apoptosis regulator Bcl-2 (BCL2, UniProt P10415)

Organism: Homo sapiens

Function:
Suppresses apoptosis in a variety of cell systems including factor-dependent lymphohematopoietic and neural cells. Regulates cell death by controlling the mitochondrial membrane permeability. Appears to function in a feedback loop system with caspases. Inhibits caspase activity either by preventing the release of cytochrome c from the mitochondria and/or by binding to the apoptosis-activating factor (APAF-1). May attenuate inflammation by impairing NLRP1-inflammasome activation, hence CASP1 activation and IL1B release (PubMed:17418785).

Regulation:
Apoptosis regulator BAX inhibits (-) Apoptosis regulator Bcl-2
Apoptosis regulator Bcl-2 activates (+) Apoptosis regulator Bcl-2
Apoptosis regulator Bcl-2 inhibits (-) Apoptotic protease-activating factor 1